YNCH0006C (SGD:S000006513)
Organism: Saccharomyces cerevisiae S288C
Type: Gene Ontology causal activity model

Annotated activities:
- YNCH0006C acts in translational elongation [curator inference: PMID 9023104]
- YNCH0006C has triplet codon-amino acid adaptor activity [match to sequence model: PMID 9023104]
Other statements:
- YNCH0006C (located in cytosol) [curator inference: PMID 9023104]